Automatic matches of the figure's words to Homo sapiens gene names (unchecked): IL1R1, IL1RAP, IL17RC, MYD88, IRAK4, TRAF6

Caption: In myeloid cells, chemokine mRNA instability is dependent upon AUUUA-containing ARE motifs that are recognized by TTP while in non-myeloid cells, AUUUA-free sequences produce comparable instability through undefined RNA binding protein(s). TIR signaling couples to mRNA stabilization via the adaptor protein MyD88 with IRAK4 and IRAK1 kinases, TRAF6, TAK1, and the p38 MAP kinase cascade. IL-17 signals in non-myeloid cells through the adapter protein Act1 and couples with a second mRNA stabilization pathway that operates independently of TRAF6 and p38/MK2. This second pathway also appears to be utilized by IL-1 in non-myeloid cells and segregates from the NFκB activation pathway at IRAK1. These pathways link to an instability/stabilization mechanism that depends upon non-AUUUA containing sequence and does not require TTP. The details of this second pathway, including the specific target nucleotide sequence motifs, the RNA binding proteins, and the signaling events remain to be identified.
Paper: Diversity in Post-Transcriptional Control of Neutrophil Chemoattractant Cytokine Gene Expression. Thomas Hamilton, et al. Cytokine. ;52(1-2):116-122. PMC2919655, F3
Pathway figure: Diversity in Post-Transcriptional Control of Neutrophil Chemoattractant Cytokine Gene Expression
